Characterised fungal biosynthetic genes: aurovertin A (FunBGCs)

Organism: Calcarisporium arbuscula NRRL 3705

Genes, in cluster order
- aurG (ALD83633.1; 410 aa, +): acetyltransferase AurG

References: PMID 26340065